Disease: Nephroblastoma
KEGG disease H02301
Also called: Wilms tumor
Category: Cancer

Nephroblastoma, also called Wilms tumor (WT), is the most common renal tumor of childhood. It can present as a single nodule, as multifocal unilateral lesions or as bilateral tumours. Typically, nephroblastoma comprises three histological components namely blastemal, epithelial and stromal. WT1, a zinc-finger transcription factor, was identified as the first nephroblastoma gene. Several other genes including CTNNB1, WTX, and TP53 have also been implicated in various stages of tumorigenesis of nephroblastoma.

Genes:
- (WT1) WT1 (WT1 transcription factor)
- (WT5) POU6F2 (POU class 6 homeobox 2)
- (WT6) REST (RE1 silencing transcription factor)
- (WT7) TRIM28 (tripartite motif containing 28)
- CTNNB1 (catenin beta 1)
- TP53 (tumor protein p53)
- BRCA2 (BRCA2 DNA repair associated)
- GPC3 (glypican 3)

Drugs:
- Vincristine sulfate
- Dactinomycin
- Doxorubicin hydrochloride
- Dinutuximab

Classification:
- Human diseases in ICD-11 classification > 02 Neoplasms > Malignant neoplasms, except primary neoplasms of lymphoid, haematopoietic, central nervous system or related tissues > Malignant neoplasms, stated or presumed to be primary, of specified sites, except of lymphoid, haematopoietic, central nervous system or related tissues > Malignant neoplasms of urinary tract > 2C90  Malignant neoplasms of kidney, except renal pelvis

Cross-references:
- ICD-11: 2C90.Y
- MeSH: D009396
- OMIM: 194070 601583 616806 621332

References:
- Popov SD et al. Wilms' Tumour - Histology and Differential Diagnosis Wilms Tumor (2016) doi:10.15586/codon.wt.2016
- Diniz G. Histopathological and Molecular Characteristics of Wilms Tumor Wilms Tumor (2016) doi:10.15586/codon.wt.2016
- Dome JS and Huff V. Wilms Tumor Predisposition GeneReviews (1993)
- Deng C et al. Genetic variation frequencies in Wilms' tumor: A meta-analysis and systematic review. Cancer Sci 107:690-9 (2016) doi:10.1111/cas.12910
- Al-Hussain T et al. Wilms tumor: an update. Adv Anat Pathol 21:166-73 (2014) doi:10.1097/PAP.0000000000000017
- Royer-Pokora B. Genetics of pediatric renal tumors. Pediatr Nephrol 28:13-23 (2013) doi:10.1007/s00467-012-2146-4
- Weissman BE et al. Introduction of a normal human chromosome 11 into a Wilms' tumor cell line controls its tumorigenic expression. Science 236:175-80 (1987) PMID:3031816 [WT1]
- Di Renzo F et al. The murine Pou6f2 gene is temporally and spatially regulated during kidney embryogenesis and its human homolog is overexpressed in a subset of Wilms tumors. J Pediatr Hematol Oncol 28:791-7 (2006) PMID:17164647 [WT5]
- Mahamdallie SS et al. Mutations in the transcriptional repressor REST predispose to Wilms tumor. Nat Genet 47:1471-4 (2015) PMID:26551668 [WT6]
- Halliday BJ et al. Germline mutations and somatic inactivation of TRIM28 in Wilms tumour. PLoS Genet 14:e1007399 (2018) PMID:29912901 [WT7]
- Reid S et al. Biallelic BRCA2 mutations are associated with multiple malignancies in childhood including familial Wilms tumour. J Med Genet 42:147-51 (2005) PMID:15689453 [BRCA2]
- White GR et al. Somatic glypican 3 (GPC3) mutations in Wilms' tumour. Br J Cancer 86:1920-2 (2002) PMID:12085187 [GPC3]
